# Toldimfos (INN)
KEGG drug D08615
Also called: Phosphijet (TN)

Properties:
Formula: C9H14NO2P
Exact mass: 199.0762
Mol weight: 199.19

Efficacy:
Analeptic (veterinary)

Cross-references:
CAS: 57808-64-7
PubChem: 96025299
LigandBox: D08615
NIKKAJI: J12.606C
